# (13Z,16Z)-Docosadienoyl-CoA + H2O <=> CoA + (13Z,16Z)-Docosadienoic acid
KEGG reaction R08273

[Equation]
(13Z,16Z)-Docosadienoyl-CoA + H2O <=> CoA + (13Z,16Z)-Docosadienoic acid

[Compounds]
* H2O (C00001, H2O)
* CoA (C00010, C21H36N7O16P3S)
* (13Z,16Z)-Docosadienoic acid (C16533, C22H40O2)
* (13Z,16Z)-Docosadienoyl-CoA (C16645, C43H74N7O17P3S)

[Substrate-product pairs]
* CoA / (13Z,16Z)-Docosadienoyl-CoA (RC00004)
* (13Z,16Z)-Docosadienoic acid / (13Z,16Z)-Docosadienoyl-CoA (RC00014)

[Pathways]
* Biosynthesis of unsaturated fatty acids (map01040)

[Enzymes]
* (EC 3.1.2.-)
